Target: EME1+MUS81
Organism: Homo sapiens
Identifier: complex of Q96AY2_Q96NY9

Regulation collected from pathway and interaction resources:
1. Binding partners, no direction known: DCLRE1B [SPIKE; PMID 18469862]; SLX4 [SPIKE; PMID 19596235, 20658648]

Intercellular roles and location: intracellular